Organism: Mus musculus

Ligands in cell-cell communication lists:
- Rnaset2a (Ribonuclease T2-A): listed by OmniPath ligrecextra; PMID 31778653

Receptor: Tlr8
Protein name: Toll-like receptor 8